Data on one enzyme class from the literature (BRENDA)
Reaction: Cleavage of Asn3-/-Gln, His10-/-Leu and Ala14-/-Leu in the insulin B chain, and the bond Z-Gly-Pro-/-Leu-Gly-Pro in a small molecule substrate of microbial collagenase

Substrates and products:
- completely free from hemorrhagic acitivity; Protobothrops flavoviridis [Takahashi 1970]
- Benzyloxycarbonyl-Gly-Pro-Leu-Gly-Pro + H2O -> Benzyloxycarbonyl-Gly-Pro + Leu-Gly-Pro; Protobothrops flavoviridis [Takahashi 1970]
- casein + H2O -> hydrolyzed casein; Protobothrops flavoviridis [Takahashi 1970]
- Fibrinogen + H2O -> ?; Protobothrops flavoviridis [Kawabata 2004]
- o-aminobenzoyl-peptide-2,4-dinitroanilinoethylamide + H2O -> ?; Protobothrops flavoviridis [Kawabata 2004]
- Oxidized insulin B-chain + H2O -> Hydrolyzed oxidized insulin B-chain (cleavage at Asn3-Gln4, His10-Leu11 and Ala14-Leu15); Protobothrops flavoviridis [Takahashi 1970]

Metals and ions:
- metalloproteinase; Protobothrops flavoviridis [Kumasaka 1995]
- most active at ionic strength between 0.05 and 0.10; Protobothrops flavoviridis [Takahashi 1970]

Inhibitors (-):
- Benzyloxycarbonyl-Gly-Leu; Protobothrops flavoviridis [Takahashi 1970]
- Benzyloxycarbonyl-Gly-Leu-NH2; Protobothrops flavoviridis [Takahashi 1970]
- Benzyloxycarbonyl-Gly-Pro-Leu; Protobothrops flavoviridis [Takahashi 1970]
- Benzyloxycarbonyl-Gly-Pro-Leu-Gly; Protobothrops flavoviridis [Takahashi 1970]
- Cd2+; Protobothrops flavoviridis [Takahashi 1970]
- Cu2+; Protobothrops flavoviridis [Takahashi 1970]
- cysteine; Protobothrops flavoviridis [Takahashi 1970]
- EDTA; Protobothrops flavoviridis [Takahashi 1970, Kawabata 2004]
- Hg2+; Protobothrops flavoviridis [Takahashi 1970]
- Ni2+; Protobothrops flavoviridis [Takahashi 1970]
- PCMB; Protobothrops flavoviridis [Takahashi 1970]
- Zn2+; Protobothrops flavoviridis [Takahashi 1970]

KM:
- 22 mM for Benzyloxycarbonyl-Gly-Pro-Leu-Gly-Pro; Protobothrops flavoviridis [Takahashi 1970]

Source tissue:
- venom; Protobothrops flavoviridis [Takahashi 1970, Takeya 1989, Kumasaka 1995, Kawabata 2004]

Molecular weight:
- 22990 Da (Trimeresurus flavoviridis, calculated from amino acid sequence); Protobothrops flavoviridis [Takeya 1989]
- 24000 Da (Trimeresurus flavoviridis, low speed sedimentation); Protobothrops flavoviridis [Takahashi 1970]

pH optimum:
- 9.5 (casein); Protobothrops flavoviridis [Takahashi 1970]

pH range:
- 6-11 (6: about 40% of activity maximum, 11: about 80% of activity maximum); Protobothrops flavoviridis [Takahashi 1970]

Temperature optimum:
- 60 °C; Protobothrops flavoviridis [Takahashi 1970]

Temperature range:
- 30-70 °C (about 30% of activity maximum at 30°C and 70°C); Protobothrops flavoviridis [Takahashi 1970]

pH stability:
- 11 (37°C, 1 h, about 60% loss of activity); Protobothrops flavoviridis [Takahashi 1970]
- 5 (37°C, 1 h, about 40% loss of activity); Protobothrops flavoviridis [Takahashi 1970]
- 7-9 (37°C, 1 h, stable); Protobothrops flavoviridis [Takahashi 1970]

Thermal stability:
- 45 °C (pH 8.5, 5 min, enzyme retains full activity up to 45°C); Protobothrops flavoviridis [Takahashi 1970]
- 60 °C (pH 8.5, 5 min, complete loss of activity above); Protobothrops flavoviridis [Takahashi 1970]

Application:
- medicine (completely free from hemorrhagic activity); Protobothrops flavoviridis [Kawabata 2004]

Enzyme: EC 3.4.24.53: trimerelysin II.
Class: Hydrolases > Acting on peptide bonds (peptidases) > Metalloendopeptidases
Synonyms: Trimeresurus metalloendopeptidase II, Proteinase H2, H2-Proteinase, H2 metalloproteinase
Protein:
- Protobothrops flavoviridis [Takahashi 1970, Takeya 1989, Kumasaka 1995, Kawabata 2004]
Names used:
- H2-Proteinase; Protobothrops flavoviridis [Kawabata 2004]

References:
[Takahashi 1970] Takahashi, T.; Ohsaka, A. Purification and characterization of a proteinase in the venom of Trimeresurus flavoviridis. Complete separation of the enzyme from hemorrhagic activity (1970), Biochim. Biophys. Acta, 198, 293-307.
[Takeya 1989] Takeya, H.; Arakawa, M.; Miyata, T.; Iwanaga, S.; Omori-Satoh, T. Primary structure of H2-proteinase, a non-hemorrhagic metalloproteinase, isolated from the venom of the habu snake, Trimeresurus flavoviridis (1989), J. Biochem., 106, 151-157.
[Kumasaka 1995] Kumasaka, T.; Takeya, H.; Yamamoto, M.; Yamakawa, Y.; Omoti-Satoh, T.; Moriyama, H.; Tanaka, N.; Sato, M.; Katsube, Y.; Iwanaga, S. Crystallization and preliminary X-ray study of H2-proteinase from the venom of Trimeresurus flavoviridis (1995), J. Biochem., 117, 929-930.
[Kawabata 2004] Kawabata, S.; Iwanaga, S. Trimerelysin II (2004), Handbook Of Proteolytic Enzymes(Barrett,A. J. ,Rawlings,N. D. ,Woessner,J. F. ,Eds. )Academic Press, 1, 704-705.